SNR82 (SGD:S000028467)
Organism: Saccharomyces cerevisiae S288C
Type: Gene Ontology causal activity model

Annotated activities:
- SNR82 acts in rRNA pseudouridine synthesis [PMID 15923376]
- SNR82 has rRNA pseudouridylation guide activity [PMID 15923376]
Other statements:
- SNR82 (located in nucleolus) [PMID 15306656]
- SNR82 (part of box H/ACA snoRNP complex) [PMID 15923376]